Kinetic measurements of one enzymatic reaction
Agaricus bisporus: monophenol monooxygenase (EC 1.14.18.1). Source: Antityrosinase and antimicrobial activities of trans-cinnamaldehyde thiosemicarbazone (PMID 19462982).
  - forward direction; inhibited by trans-Cinnamaldehyde thiosemicarbazone
  - forward direction; inhibited by trans-Cinnamaldehyde thiosemicarbazone; rate law Mixed inhibition; pH 6.8, 30 °C; Ki(trans-Cinnamaldehyde thiosemicarbazone) 8.85e-06 M, Ki(trans-Cinnamaldehyde thiosemicarbazone) 4.45e-06 M, concentration(trans-Cinnamaldehyde thiosemicarbazone) 0 to 4e-06 M, concentration(L-Dopa) 0.0005 to 0.002 M, concentration(unknown compound) 0.00667 mg/ml
Agaricus bisporus: monophenol monooxygenase (EC 1.14.18.1). Source: Study of tyrosine and dopa enantiomers as tyrosinase substrates initiating l- and d-melanogenesis pathways (PMID 32776353).
  - forward direction; cofactor Cu2+; rate law Michaelis-Menten; pH 7, 25 °C; concentration(L-Dopa) 0 to 0.003 M, kcat 106.8 ± 2.74 s^-1, concentration(O2) 0.00026 M, Km(L-Dopa) 0.00041 ± 4e-05 M
Bos taurus: monophenol monooxygenase (EC 1.14.18.1), TYR (Q8MIU0). Source: Catecholase activity associated with copper-S100B (PMID 12693934).
  - forward direction; cofactor Cu2+; rate law Michaelis-Menten; pH 7.2, 20 °C; kcat/Km(L-Dopa) 4.24e+04 M^-1 s^-1, kcat 19.3 s^-1, concentration(unknown compound) 5e-08 M, Km(L-Dopa) 0.000455 M

Reaction: O2 + 2 L-Dopa <-> 2 H2O + 2 L-Dopaquinone (SABIO-RK)
Pathways: Metabolic pathways; Tyrosine metabolism
KEGG Reaction: R00045
MetaNetX Reaction: MNXR104992
Rhea Reaction: 34287
MetaCyc Reaction: RXN-13061